Organism: Homo sapiens
Source: UniProt keyword, keyword

Members (96):
- AMY1A, AMY1B, AMY1C, AMY2A, AMY2B, ANG, APOA2, APOD, AZGP1, B2M, BMP15, C1QB, C8G, CCL13, CCL2, CCL7, CCL8, CD47, CEACAM1, CES2, COL1A1, COL1A2, COL25A1, CR1, CRP, DPT, FGB, FMOD, FN1, GAST, GNRH1, GPC3, H6PD, HCRT, HGF, IFNG, IGHV1-2, IGHV1-69, IGHV1-69D, IGHV2-26, IGHV2-5, IGHV2-70, IGHV2-70D, IGHV3-11, IGHV3-30, IGHV3-30-3, IGHV3-30-5, IGHV3-33, IGHV4-59, IGLV1-40
- IGLV1-44, IGLV1-47, IGLV1-51, IGLV2-11, IGLV2-14, IGLV2-18, IGLV2-23, IGLV2-8, IL9, INSL5, ITGA2B, ITGB2, JCHAIN, KNG1, LCN2, LUM, MFAP2, NTS, OPRPN, ORM1, ORM2, P0DOX4, P0DOX5, P0DOX6, P0DOX8, P69208, PGLYRP1, PIP, PRB1, PRB2, PRB3, PRB4, PRH2, QRFP, REG1A, RLN2, RNASE4, SELPLG, SEMG1, SERPINF1, SMR3B, SPINK2, SPINK6, THY1, VGF, ZP3

Category: Pyrrolidone carboxylic acid